Reaction: glutathione (MNXM490899) [side 1] + phosphate (MNXM9) [side 2] = glutathione (MNXM490899) [side 2] + phosphate (MNXM9) [side 1]
Mass and charge balanced. Transport between compartments.

The same reaction in each source database:
- BiGG: Phosphate [cytosol] + Reduced glutathione [mitochondrion] = Reduced glutathione [cytosol] + Phosphate [mitochondrion]
- VMH: hydrogenphosphate [mitochondrion] + Reduced glutathione [cytosol] => hydrogenphosphate [cytosol] + Reduced glutathione [mitochondrion]

Names: Mitochondrial Carrier (MC)
EC numbers: 2.A.29.2.7
Source identifiers: BiGG r0885, VMH r0885
MetaNetX MNXR105402
